INPP5D (Homo sapiens): relations recorded in NCI Pathway Interaction Database
These relations were computed from reaction records, so a cited paper may support only one of the underlying steps.

INPP5D catalyses a step that follows the step catalysed by EFNA1 [PMID 1652056, 7556092, 7982920, 8052307, 8643691, 9029085 and 34 more]; EPHA2 [PMID 1652056, 7556092, 7982920, 8052307, 8643691, 9029085 and 34 more]; ESR1 [PMID 1374684, 1381348, 1652056, 2466336, 2833705, 7543144 and 164 more]; GNB1 [PMID 1374684, 1381348, 1652056, 2466336, 2833705, 7543144 and 164 more]; GNG2 [PMID 1374684, 1381348, 1652056, 2466336, 2833705, 7543144 and 164 more]; GRAP2 [PMID 1374684, 1381348, 1652056, 2466336, 2833705, 7543144 and 164 more]; IL2 [PMID 1652056, 7556092, 7982920, 8052307, 8643691, 9029085 and 34 more]; IL2RA [PMID 1652056, 7556092, 7982920, 8052307, 8643691, 9029085 and 34 more]; IL2RB [PMID 1652056, 7556092, 7982920, 8052307, 8643691, 9029085 and 34 more]; LAT [PMID 1652056, 7556092, 7982920, 8052307, 8643691, 9029085 and 34 more]; LCK [PMID 1374684, 1381348, 1652056, 2466336, 2833705, 7543144 and 164 more]; LCP2 [PMID 1652056, 7556092, 7982920, 8052307, 8643691, 9029085 and 34 more]; NHERF1 [PMID 1652056, 7556092, 7982920, 8052307, 8643691, 9029085 and 34 more]; NHERF2 [PMID 1652056, 7556092, 7982920, 8052307, 8643691, 9029085 and 34 more]; PDGFB [PMID 1374684, 1381348, 1652056, 2466336, 2833705, 7543144 and 164 more]; PDGFRB [PMID 1374684, 1381348, 1652056, 2466336, 2833705, 7543144 and 164 more]; PELP1 [PMID 1652056, 7556092, 7982920, 8052307, 8643691, 9029085 and 34 more]; PIK3CB [PMID 1374684, 1381348, 1652056, 2174051, 2466336, 2833705 and 171 more]; PIK3CG [PMID 1374684, 1381348, 1652056, 2174051, 2466336, 2833705 and 169 more]; PIK3R6 [PMID 1374684, 1381348, 1652056, 2466336, 2833705, 7543144 and 164 more]; PIP5K1A [PMID 1319997, 1374684, 1381348, 2466336, 2558572, 2833705 and 135 more]; PTEN [PMID 1652056, 7556092, 7982920, 8052307, 8643691, 9029085 and 34 more]; VAV1 [PMID 1372019, 1374684, 1381348, 1652056, 2466336, 2833705 and 169 more].